Curated chemical-gene interactions, Comparative Toxicogenomics Database
Organism: Poeciliopsis lucida

Effects on cell and tissue processes:
- [[Atrazine affects cellular response to chemical stimulus] which affects the metabolism of Tretinoin] which results in increased abundance of the compound, in Hepatocytes, Cell Line, Tumor, Intracellular Space (PMID 35608517)
- [[imidacloprid affects cellular response to chemical stimulus] which affects the metabolism of Tretinoin] which results in increased abundance of the compound, in Hepatocytes, Cell Line, Tumor, Intracellular Space (PMID 35608517)
- [[Thiamethoxam affects cellular response to chemical stimulus] which affects the metabolism of Tretinoin] which results in increased abundance of the compound, in Hepatocytes, Cell Line, Tumor, Intracellular Space (PMID 35608517)

Compound: Alitretinoin (MeSH D000077556)
